Reaction: diphosphate (MNXM11) + 2''-nucleotidylgentamycin (MNXM6657) = Nucleoside triphosphate (MNXM729016) + gentamycin (MNXM7374)
Not balanced or not checked.
Compounds:
- diphosphate (MNXM11; chebi:33019), HO7P2, charge -3, SMILES [H]OP(=O)([O-])OP(=O)([O-])[O-]
- 2''-nucleotidylgentamycin (MNXM6657; chebi:16528)
- Nucleoside triphosphate (MNXM729016; keggC:C00201), C5H12O13P3*, charge 0, SMILES [*][C@@H]1O[C@H](COP(=O)(O)OP(=O)(O)OP(=O)(O)O)[C@@H](O)[C@H]1O
- gentamycin (MNXM7374; chebi:17833)

The same reaction in each source database:
- KEGG: Nucleoside triphosphate + Gentamicin <=> Diphosphate + 2''-Nucleotidylgentamicin

Names: NTP:gentamicin 2''-nucleotidyltransferase; gentamicin 2''-nucleotidyltransferase
EC numbers: 2.7.7.46 (gentamicin 2''-nucleotidyltransferase)
Source identifiers: KEGG R02432
MetaNetX MNXR139104
